Most significant pathways identified by Ingenuity pathway analysis
Olanzapine-induced methylation alters cadherin gene families and associated pathways implicated in psychosis. Melkaye G Melka, et al. BMC Neurosci. 2014;15:112. PMC4261529, Figure 2

The most significant pathways identified by Ingenuity pathway analysis. A) Gα12/13 signalling (p = 9.2E-08), B) RhoGDI signalling (p = 4.8E-07), C) Wnt/β-catenin signalling (p = 1.2E-02) significantly affected by DNA methylation of the Cadherin genes.
